# Polygalacin D
KEGG compound C17441

Properties:
  Formula: C57H92O27
  Exact mass: 1208.5826
  Mol weight: 1209.32

Classification:
  Phytochemical compounds > Terpenoids > Triterpenoids (C30) > Dammarenes

Cross-references:
  PubChem: 96023791
  ChEBI: 70440
  KNApSAcK: C00031071
  NIKKAJI: J936.358K
